a) Proposed mechanism of the formation of 13; b) proposed pathway for the formation of 8 via LiBr treatment
PMC12322642
